glycogen biosynthesis III (from α-maltose 1-phosphate)

Organisms with evidence: Mycobacterium tuberculosis H37Rv, Mycolicibacterium smegmatis, Saccharomyces cerevisiae, Escherichia coli str. K-12 substr. MG1655, Stutzerimonas stutzeri, Pimelobacter sp., Thermus aquaticus, Homo sapiens, Arabidopsis thaliana, Bacillus subtilis, Pseudomonas aeruginosa, Bifidobacterium longum, Lactococcus lactis, Solanum tuberosum, Yersinia enterocolitica (type O:8)
Source: MetaCyc

Identifier: PWY-7900
Synonyms: glycogen biosynthesis III (from α-maltose 1-phosphate); mycobacterial -α-D-glucan biosynthesis
Pathway class: Glycogen and Starch Biosynthesis
Linked pathways: ADP-α-D-glucose -> H+ + α-D-glucopyranose 1-phosphate + ATP => ADP-α-D-glucose + diphosphate
Expected taxonomic range: Bacteria
Key reactions: starch synthase (maltosyl-transferring)

Reactions in order:
1. ADP-α-D-glucose + D-glucopyranose 6-phosphate => α,α-trehalose 6-phosphate + ADP + H+ (EC 2.4.1.347; RXN-761)
   enzyme: alpha, alpha-trehalose-phosphate synthase [ADP-forming] [Mycobacterium tuberculosis], encoded by otsA (Rv3490); activated by Mg2+; located in cytosol, inner membrane (sensu Actinobacteria), cell wall (sensu Actinobacteria)
   enzyme: ADP-glucose:D-glucose-6-phosphate 1-α-D-glucosyltransferase, gene not recorded (protein trehalose-6-phosphate synthase monomer)
   enzyme: ADP-glucose trehalose-6-phosphate synthase, gene not recorded (protein α,α-trehalose-phosphate synthase (ADP-forming)); activated by Mg2+ (allosteric); inhibited by phosphate (competitive)
   enzyme: alpha, alpha-trehalose-phosphate synthase [ADP-forming] [Mycobacterium smegmatis], encoded by otsA; located in cytosol
2. α,α-trehalose 6-phosphate + H2O => α,α-trehalose + phosphate (EC 3.1.3.12; TREHALOSEPHOSPHA-RXN)
   enzyme: trehalose-6-phosphate phosphatase [Saccharomyces cerevisiae], encoded by TPS3 (YMR261C) + TSL1 (YML100W) + TPS2 (YDR074W) + TPS1 (YBR126C)
   enzyme: trehalose-6-phosphate phosphatase, gene not recorded
   enzyme: trehalose-6-phosphate phosphatase [Mycobacterium smegmatis], encoded by otsB (A0R529); activated by Mg2+ (allosteric); inhibited by diumycin, citrate (competitive), moenomycin; located in cytosol
   enzyme: trehalose-6-phosphate phosphatase [Escherichia coli], encoded by otsB (b1897); cofactors: Mg2+; located in cytosol
   enzyme: trehalose-6-phosphate phosphatase, gene not recorded (protein trehalose phosphatase); cofactors: Mg2+; inhibited by D-glucopyranose 6-phosphate (competitive), phosphate (competitive)
   enzyme: trehalose-6-phosphate phosphatase [Saccharomyces cerevisiae], encoded by TPS2 (YDR074W); cofactors: Mg2+; inhibited by β-D-fructofuranose 6-phosphate, fluoride, EDTA
3. α,α-trehalose <=> α-maltose (EC 5.4.99.16; 5.4.99.16-RXN)
   enzyme: trehalose synthase [Pseudomonas stutzeri], encoded by treS (Q9LAS5); inhibited by Hg2+, Cu2+; located in cytosol
   enzyme: trehalose synthase [Pimelobacter sp.], encoded by treS (P72235); inhibited by Zn2+, Ni2+, Hg2+, Cu2+
   enzyme: trehalose synthase [Mycobacterium smegmatis], encoded by treS (MSMEG_6515); activated by nigerose (allosteric); inhibited by tris (competitive)
   enzyme: trehalose synthase, gene not recorded; inhibited by Zn2+, Cu2+, tris, Hg2+
   enzyme: trehalose synthase [Thermus aquaticus], encoded by treS
4. ATP + α-maltose => H+ + ADP + α-maltose 1-phosphate (EC 2.7.1.175; RXN-12960)
   enzyme: maltokinase [Mycobacterium tuberculosis], encoded by mak (Rv0127); located in inner membrane (sensu Actinobacteria), cytosol
5. D-glucopyranose 6-phosphate <=> α-D-glucopyranose 1-phosphate (EC 5.4.2.2; PHOSPHOGLUCMUT-RXN)
   enzyme: phosphoglucomutase [Saccharomyces cerevisiae], encoded by PGM2 (YMR105C); inhibited by Li+
   enzyme: phosphoglucomutase [Homo sapiens], encoded by PGM2 (MSTP006)
   enzyme: phosphoglucomutase [Arabidopsis thaliana], encoded by PGM (At5g51820)
   enzyme: phosphoglucomutase [Saccharomyces cerevisiae], encoded by PGM1 (YKL127W)
   enzyme: α-phosphoglucomutase [Bacillus subtilis], encoded by pgcA (BSU09310)
   enzyme: phosphoglucomutase [Pseudomonas aeruginosa], encoded by algC (PA5322); cofactors: Mg2+
   enzyme: α-phosphoglucomutase, gene not recorded (protein StpPGM)
   enzyme: phosphoglucomutase [Homo sapiens], encoded by PGM2 (MSTP006); activated by Mg2+ (allosteric)
   enzyme: phosphoglucomutase [Escherichia coli], encoded by pgm (b0688); cofactors: Mg2+; activated by α-glucose 1,6-bisphosphate, L-cysteine; inhibited by acetyl-CoA (noncompetitive), GTP (noncompetitive), Be2+, p-chloromercuribenzoate, α-glucose 1,6-bisphosphate (competitive), Mn2+, Fe2+, dTDP (noncompetitive), α-D-glucopyranose 1-phosphate (competitive), Cu+, coenzyme A (noncompetitive), Al3+; located in cytosol
   enzyme: phosphoglucomutase [Mycobacterium tuberculosis], encoded by pgmA (I6Y2G3); inhibited by β-D-fructose 2,6-bisphosphate (competitive); located in cytosol
   enzyme: phosphoglucomutase [Homo sapiens], encoded by PGM1 (P36871); cofactors: Mg2+; located in cytoplasm
   enzyme: phosphoglucomutase [Bifidobacterium longum], encoded by pgmA
   enzyme: phosphoglucomutase [Lactococcus lactis], encoded by pgmA
   enzyme: phosphoglucomutase [Solanum tuberosum], encoded by pgm II
   enzyme: phosphoglucomutase [Yersinia enterocolitica (type O:8)], encoded by pgm (A1JQP9)
6. ADP-α-D-glucose + α-D-glucopyranose 1-phosphate => ADP + α-maltose 1-phosphate + H+ (EC 2.4.1.342; RXN-18305)
   enzyme: α-maltose-1-phosphate synthase [Mycobacterium tuberculosis], encoded by glgM (Rv1212c); located in cytosol
7. α-maltose 1-phosphate + a (1→4)-α-D-glucan => phosphate + a (1→4)-α-D-glucan (EC 2.4.99.16; RXN-13028)
   enzyme: starch synthase (maltosyl-transferring) [Mycobacterium tuberculosis], encoded by glgE (Rv1327c); located in inner membrane (sensu Actinobacteria), cytosol
   follows step 4
8. a (1→4)-α-D-glucan => a GlgE-glycogen (EC 2.4.1.18; RXN-18777)
   enzyme: 1,4-alpha-glucan branching enzyme [Mycobacterium tuberculosis], encoded by glgB (Rv1326c); located in cytosol, inner membrane (sensu Actinobacteria)
   follows step 6

Genes (19): otsA, TPS3, TSL1, TPS2, TPS1, otsB, treS, mak, PGM2, PGM, PGM1, pgcA, algC, pgm, pgmA, pgm II, glgM, glgE, glgB
